S1P receptor subtype-specific heterotrimeric G protein coupling and intracellular signaling mechanisms
Tumor-suppressive sphingosine-1-phosphate receptor-2 counteracting tumor-promoting sphingosine-1-phosphate receptor-1 and sphingosine kinase 1 — Jekyll Hidden behind Hyde. Noriko Takuwa, et al. Am J Cancer Res. 2011;1(4):460-481. PMC3186046, F1

S1P receptor subtype-specific heterotrimeric G protein coupling and intracellular signaling mechanisms. S1PR1 couples exclusively to Gi to activate Ras-ERK and PI 3-kinase-Akt/Rac pathways, leading to stimulation of chemotaxis and cell proliferation. S1PR2 couples to multiple G proteins, especially to G12/13 to induce potent Rho activation, leading to inhibition of Rac and cell migration, and also inhibition of cell proliferation via inhibition of Akt. S1PR3 activates Gq-PLC-Ca2+pathway, and Gi-Ras-ERK and -PI 3-kinase-Akt/Rac pathways. S1PR3- G12/13 -Rho pathway becomes evident only when Gi is inhibited by pertussis toxin.

Automatic matches of the figure's words to Homo sapiens gene names (unchecked): S1PR1, S1PR2, S1PR3, RHO, PTEN
